Complex: mitochondrial pyruvate dehydrogenase complex
Organism: Saccharomyces cerevisiae S288C
Source: CYC2008 curated catalogue

Subunits:
- LAT1
- LPD1
- PDA1
- PDB1
- PDX1
- PKP1
- PTC5

Method: Affinity Capture-MS
References: PMID 16643908